Pathway figure: The vitamin C biosynthetic pathway from glucose-6-phosphate to ascorbic acid
Paper: Vitamin C in Cardiovascular Disease: From Molecular Mechanisms to Clinical Evidence and Therapeutic Applications. Yichen Xu, et al. Antioxidants (Basel). 2025 May;14(5). PMC12108419, F1

Caption: Schematic overview of the vitamin C biosynthetic pathway from glucose-6-phosphate to ascorbic acid. In species capable of vitamin C synthesis, glucose-6-phosphate (Glucose-6-P) is enzymatically converted into glucose-1-phosphate (Glucose-1-P), followed by its transformation into L-gluconate and subsequently L-gulono-1,4-lactone. This final intermediate is oxidized to produce vitamin C (ascorbic acid) via the enzyme L-gulono-1,4-lactone oxidase (GULO), with regulatory support from regucalcin (RGN). In humans, genetic mutations have rendered GULO non-functional, thereby halting the final step and making the dietary intake of vitamin C essential. Abbreviations: Glucose-6-P: glucose-6-phosphate; Glucose-1-P: glucose-1-phosphate; RGN: regucalcin; GULO: L-gulono-1,4-lactone oxidase
